Lesiczka2024 - Genome-scale metabolic model of Rickettsia helvetica (BioModels MODEL2404170002): Reactions with no subsystem (part 3 of 3)
Organism: Rickettsia helvetica
340 reactions and 98 genes.

239. Murein L,D-carboxypeptidase (murein5px4p) (periplasm), EC 3.4.17.13
   H2O + Two disacharide linked murein units, pentapeptide crosslinked tetrapeptide (A2pm->D-ala) (middle of chain) -> D-Alanyl-D-alanine + Two disacharide linked murein units, tripeptide crosslinked tetrapeptide (A2pm->D-ala) (middle of chain)  (periplasm)

240. D alanine D alanine dipeptidase, EC 3.4.13.22
   D-Alanyl-D-alanine + H2O -> 2 D-Alanine  (periplasm)
   Genes: Ir9_Rh_00896

241. Murein D,D-endopeptidase (murein3px4p) (periplasm)
   H2O + Two disacharide linked murein units, tripeptide crosslinked tetrapeptide (A2pm->D-ala) (middle of chain) -> Two linked disacharide tetrapeptide and tripeptide murein units (uncrosslinked, middle of chain)  (periplasm)
   Genes: Ir9_Rh_01182

242. Murein lytic transglycosylase (murein4p3p) (periplasm)
   Two linked disacharide tetrapeptide and tripeptide murein units (uncrosslinked, middle of chain) -> N-Acetyl-D-glucosamine(anhydrous)N-Acetylmuramyl-tripeptide + N-Acetyl-D-glucosamine(anhydrous)N-Acetylmuramyl-tetrapeptide  (periplasm)
   Genes: Ir9_Rh_01034 or Ir9_Rh_01170

243. N-Acetyl-D-glucosamine(anhydrous)N-Acetylmuramyl-tripeptide amidase (periplasm)
   N-Acetyl-D-glucosamine(anhydrous)N-Acetylmuramyl-tripeptide + H2O -> L-alanine-D-glutamate-meso-2,6-diaminoheptanedioate + N-Acetyl-D-glucosamine(anhydrous)N-Acetylmuramic acid  (periplasm)
   Genes: Ir9_Rh_00495

244. Murein crosslinking transpeptidase 1B:(A2pm->A2pm) (periplasm)
   Two linked disacharide pentapeptide murein units (uncrosslinked, middle of chain) -> D-Alanyl-D-alanine + Two disacharide linked murein units, pentapeptide corsslinked tripeptide (A2pm->A2pm) (middle of chain)  (periplasm)
   Genes: Ir9_Rh_00361 or Ir9_Rh_00847 or Ir9_Rh_01538

245. Murein L,D-carboxypeptidase (murein5px3p) (periplasm), EC 3.4.17.13
   H2O + Two disacharide linked murein units, pentapeptide corsslinked tripeptide (A2pm->A2pm) (middle of chain) -> D-Alanyl-D-alanine + Two disacharide linked murein units, tripeptide crosslinked tripeptide (A2pm->A2pm) (middle of chain)  (periplasm)

246. Murein L,D-endopeptidase (murein3px3p) (periplasm)
   H2O + Two disacharide linked murein units, tripeptide crosslinked tripeptide (A2pm->A2pm) (middle of chain) -> Two linked disacharide tripeptide murein units (uncrosslinked, middle of chain)  (periplasm)
   Genes: Ir9_Rh_01168

247. Murein lytic transglycosylase (murein3p3p) (periplasm)
   Two linked disacharide tripeptide murein units (uncrosslinked, middle of chain) -> 2 N-Acetyl-D-glucosamine(anhydrous)N-Acetylmuramyl-tripeptide  (periplasm)
   Genes: Ir9_Rh_01034 or Ir9_Rh_01170

248. Murein L,D-endopeptidase (murein5px3p) (periplasm)
   H2O + Two disacharide linked murein units, pentapeptide corsslinked tripeptide (A2pm->A2pm) (middle of chain) -> Two linked disacharide pentapeptide and tripeptide murein units (uncrosslinked, middle of chain)  (periplasm)
   Genes: Ir9_Rh_01168

249. Murein D,D-carboxypeptidase (murein5p3p) (periplasm), EC 3.4.16.4
   H2O + Two linked disacharide pentapeptide and tripeptide murein units (uncrosslinked, middle of chain) -> D-Alanine + Two linked disacharide tetrapeptide and tripeptide murein units (uncrosslinked, middle of chain)  (periplasm)
   Genes: Ir9_Rh_01158

250. Murein crosslinking transpeptidase 1A:(A2pm->D-ala) (periplasm)
   Three linked disacharide pentapeptide murein units (uncrosslinked, middle of chain) -> 2 D-Alanine + Three disacharide linked murein units (pentapeptide crosslinked tetrapeptide (A2pm->D-ala) tetrapeptide corsslinked tetrapeptide (A2pm->D-ala)) (middle of chain)  (periplasm)
   Genes: Ir9_Rh_00361 or Ir9_Rh_00847 or Ir9_Rh_01538 or Ir9_Rh_01542

251. Murein D,D-carboxypeptidase (murein5px4px4p) (periplasm), EC 3.4.16.4
   H2O + Three disacharide linked murein units (pentapeptide crosslinked tetrapeptide (A2pm->D-ala) tetrapeptide corsslinked tetrapeptide (A2pm->D-ala)) (middle of chain) -> D-Alanine + Three disacharide linked murein units (tetrapeptide crosslinked tetrapeptide (A2pm->D-ala) & tetrapeptide corsslinked tetrapeptide (A2pm->D-ala)) (middle of chain)  (periplasm)
   Genes: Ir9_Rh_01158

252. Murein D,D-endopeptidase (murein4px4px4p) (periplasm)
   H2O + Three disacharide linked murein units (tetrapeptide crosslinked tetrapeptide (A2pm->D-ala) & tetrapeptide corsslinked tetrapeptide (A2pm->D-ala)) (middle of chain) -> Three disacharide linked murein units (tetrapeptide crosslinked tetrapeptide (A2pm->D-ala), one uncrosslinked tetrapaptide) (middle of chain)  (periplasm)
   Genes: Ir9_Rh_01182

253. Murein lytic transglycosylase (murein4px4p4p) (periplasm)
   Three disacharide linked murein units (tetrapeptide crosslinked tetrapeptide (A2pm->D-ala), one uncrosslinked tetrapaptide) (middle of chain) -> N-Acetyl-D-glucosamine(anhydrous)N-Acetylmuramyl-tetrapeptide + Two disacharide linked murein units, tetrapeptide corsslinked tetrapeptide (A2pm->D-ala) (middle of chain)  (periplasm)
   Genes: Ir9_Rh_01034 or Ir9_Rh_01170

254. Murein D,D-carboxypeptidase (murein5p5p) (periplasm), EC 3.4.16.4
   H2O + Two linked disacharide pentapeptide murein units (uncrosslinked, middle of chain) -> D-Alanine + Two linked disacharide pentapeptide and tetrapeptide murein units (uncrosslinked, middle of chain)  (periplasm)
   Genes: Ir9_Rh_01158

255. 2C-methyl-D-erythritol 2,4 cyclodiphosphate dehydratase
   2-C-methyl-D-erythritol 2,4-cyclodiphosphate + NADPH -> 1-hydroxy-2-methyl-2-(E)-butenyl 4-diphosphate + H2O + NADP+  (cytosol)

256. 1-hydroxy-2-methyl-2-(E)-butenyl 4-diphosphate reductase (dmpp), EC 1.17.1.2
   1-hydroxy-2-methyl-2-(E)-butenyl 4-diphosphate + H+ + NADH -> Dimethylallyl diphosphate + H2O + NAD+  (cytosol)
   Genes: Ir9_Rh_01403

257. 1-hydroxy-2-methyl-2-(E)-butenyl 4-diphosphate reductase (ipdp), EC 1.17.1.2
   1-hydroxy-2-methyl-2-(E)-butenyl 4-diphosphate + H+ + NADH -> H2O + Isopentenyl diphosphate + NAD+  (cytosol)
   Genes: Ir9_Rh_01403

258. Undecaprenyl diphosphate synthase, EC 2.5.1.31
   Farnesyl diphosphate + 8 Isopentenyl diphosphate + H+ -> 8 Diphosphate + Undecaprenyl diphosphate  (cytosol)
   Genes: Ir9_Rh_01216

259. Undecaprenyl-diphosphatase
   H2O + Undecaprenyl diphosphate -> H+ + Phosphate + Undecaprenyl phosphate  (cytosol)

260. NAD diphosphatase, peroxisomal
   H2O + NAD+ <-> AMP + NMN + 2 H+  (cytosol)
   Genes: Ir9_Rh_00223

261. NADH dehydrogenase (ubiquinone-8 )
   H+ + NADH + Ubiquinone-8 -> NAD+ + Ubiquinol-8  (cytosol)
   Genes: Ir9_Rh_01475

262. Naphthoate synthase, EC 4.1.3.36
   O-Succinylbenzoyl-CoA -> CoA + 1,4-Dihydroxy-2-naphthoate  (cytosol)

263. 1,4-dihydroxy-2-naphthoate octaprenyltransferase
   1,4-Dihydroxy-2-naphthoate + All-trans-Octaprenyl diphosphate -> 2-Demethylmenaquinone 8 + CO2 + H+ + Diphosphate  (cytosol)

264. Nucleoside triphosphate pyrophosphorylase (dttp), EC 3.6.1.19, 3.6.1.9
   DTTP + H2O -> DTMP + H+ + Diphosphate  (cytosol)
   Genes: Ir9_Rh_00394

265. NTRARz
   Nitrate + Reduced thioredoxin -> H2O + Nitrite + Oxidized thioredoxin  (cytosol)
   Genes: Ir9_Rh_01051

266. 2-oxoisovalerate dehydrogenase (acylating; 4-methyl-2-oxopentaoate), EC 1.2.1.25
   4-Methyl-2-oxopentanoate + CoA + NAD+ <-> CO2 + Isovaleryl-CoA + NADH  (cytosol)
   Genes: Ir9_Rh_00357

267. 2-oxoisovalerate dehydrogenase (acylating; 3-methyl-2-oxobutanoate), EC 1.2.1.25
   3-Methyl-2-oxobutanoate + CoA + NAD+ -> CO2 + Isobutyryl-CoA + NADH  (cytosol)
   Genes: Ir9_Rh_00357

268. Acyl CoA dehydrogenase  isobutyryl CoA, EC 1.3.99.2
   2 Isobutyryl-CoA + O2 -> 2 2-Methylprop-2-enoyl-CoA + 2 H2O  (cytosol)

269. 2-oxoisovalerate dehydrogenase (acylating; 3-methyl-2-oxopentanoate), EC 1.2.1.25
   (S)-3-Methyl-2-oxopentanoate + CoA + NAD+ -> 2-Methylbutanoyl-CoA + CO2 + NADH  (cytosol)
   Genes: Ir9_Rh_00357

270. Acyl CoA dehydrogenase  2 methylbutnoyl CoA, EC 1.3.99.2
   2 2-Methylbutanoyl-CoA + O2 -> 2 Trans-2-Methylbut-2-enoyl-CoA + 2 H2O  (cytosol)

271. 2 oxobutanoyl coa phosphotransacetylation
   2-Methylbutanoyl-CoA + Phosphate -> 2 methylbutanoyl p + CoA  (cytosol)

272. 2 methylbutanoyl p acyl kinase
   2 methylbutanoyl p + ADP -> 2 methyl butanoic acid + ATP  (cytosol)
   Genes: Ir9_Rh_00710

273. 2-Octaprenylphenol hydroxylase
   2-Octaprenylphenol + 0.5 O2 -> 2-Octaprenyl-6-hydroxyphenol  (cytosol)
   Genes: Ir9_Rh_00150

274. 2-Octaprenylphenol hydroxylase (NADPH)
   2-Octaprenylphenol + H+ + NADPH + O2 -> 2-Octaprenyl-6-hydroxyphenol + H2O + NADP+  (cytosol)
   Genes: Ir9_Rh_01528

275. PABB, EC 2.6.1.85
   Chorismate + Ammonium -> 4-amino-4-deoxychorismate + H2O  (cytosol)

276. Phosphatidylglycerol phosphate phosphatase (periplasm, n-C14:0), EC 3.1.3.27
   H2O + Phosphatidylglycerophosphate (didodecanoyl, n-C12:0) -> Phosphatidylglycerol (didodecanoyl, n-C12:0) + Phosphate  (periplasm)
   Genes: Ir9_Rh_00275

277. Phospholipase A1 (phosphatidylglycerol, n-C12:0) (periplasm)
   H2O + Phosphatidylglycerol (didodecanoyl, n-C12:0) -> 2-Acyl-sn-glycero-3-phosphoglycerol (n-C12:0) + Dodecanoate (n-C12:0) + H+  (periplasm)

278. Phospholipase A2 (phosphatidylglycerol, n-C12:0) (periplasm)
   H2O + Phosphatidylglycerol (didodecanoyl, n-C12:0) -> 1-Acyl-sn-glycero-3-phosphoglycerol (n-C12:0) + Dodecanoate (n-C12:0) + H+  (periplasm)

279. Lysophospholipase L1 (2-acylglycerophosphoglycerol, n-C12:0) (periplasm)
   1-Acyl-sn-glycero-3-phosphoglycerol (n-C12:0) + H2O -> Dodecanoate (n-C12:0) + Glycerophosphoglycerol + H+  (periplasm)

280. Phosphatidylglycerol phosphate phosphatase (periplasm, n-C14:0)
   H2O + Phosphatidylglycerophosphate (ditetradecanoyl, n-C14:0) -> Phosphatidylglycerol (ditetradecanoyl, n-C14:0) + Phosphate  (periplasm)
   Genes: Ir9_Rh_00275

281. Cardiolipin synthase (periplasmic, n-C14:0)
   2 Phosphatidylglycerol (ditetradecanoyl, n-C14:0) <-> Cardiolipin (tetratetradecanoyl, n-C14:0) + Glycerol  (periplasm)

282. Cardiolipin hydrolase (periplasm, n-C14:0)
   Cardiolipin (tetratetradecanoyl, n-C14:0) + H2O -> H+ + 1,2-ditetradecanoyl-sn-glycerol 3-phosphate + Phosphatidylglycerol (ditetradecanoyl, n-C14:0)  (periplasm)

283. Phosphatidate phosphatase (periplasmic, n-C14:0)
   H2O + 1,2-ditetradecanoyl-sn-glycerol 3-phosphate -> 1,2-Diacyl-sn-glycerol (ditetradecanoyl, n-C14:0) + Phosphate  (periplasm)

284. Phospholipase A1 (phosphatidylglycerol, n-C14:0) (periplasm)
   H2O + Phosphatidylglycerol (ditetradecanoyl, n-C14:0) -> 2-Acyl-sn-glycero-3-phosphoglycerol (n-C14:0) + H+ + Tetradecanoate (n-C14:0)  (periplasm)

285. Cardiolipin synthase (periplasmic, n-C16:0)
   2 Phosphatidylglycerol (dihexadecanoyl, n-C16:0) <-> Cardiolipin (tetrahexadecanoyl, n-C16:0) + Glycerol  (periplasm)

286. Cardiolipin hydrolase (periplasm, n-C16:0)
   Cardiolipin (tetrahexadecanoyl, n-C16:0) + H2O -> H+ + 1,2-dihexadecanoyl-sn-glycerol 3-phosphate + Phosphatidylglycerol (dihexadecanoyl, n-C16:0)  (periplasm)

287. Phosphatidate phosphatase (periplasmic, n-C16:0), EC 3.1.3.4
   H2O + 1,2-dihexadecanoyl-sn-glycerol 3-phosphate -> 1,2-Diacyl-sn-glycerol (dihexadecanoyl, n-C16:0) + Phosphate  (periplasm)

288. Phospholipase A1 (phosphatidylglycerol, n-C16:0) (periplasm)
   H2O + Phosphatidylglycerol (dihexadecanoyl, n-C16:0) -> 2-Acyl-sn-glycero-3-phosphoglycerol (n-C16:0) + H+ + Hexadecanoate (n-C16:0)  (periplasm)

289. Cardiolipin synthase (periplasmic, n-C18:0)
   2 Phosphatidylglycerol (dioctadecanoyl, n-C18:0) <-> Cardiolipin (tetraoctadecanoyl, n-C18:0) + Glycerol  (periplasm)

290. Cardiolipin hydrolase (periplasm, n-C18:0)
   Cardiolipin (tetraoctadecanoyl, n-C18:0) + H2O -> H+ + 1,2-dioctadecanoyl-sn-glycerol 3-phosphate + Phosphatidylglycerol (dioctadecanoyl, n-C18:0)  (periplasm)

291. Phosphatidate phosphatase (periplasmic, n-C18:0)
   H2O + 1,2-dioctadecanoyl-sn-glycerol 3-phosphate -> 1,2-Diacyl-sn-glycerol (dioctadecanoyl, n-C18:0) + Phosphate  (periplasm)

292. Phospholipase A1 (phosphatidylglycerol, n-C18:0) (periplasm)
   H2O + Phosphatidylglycerol (dioctadecanoyl, n-C18:0) -> 2-Acyl-sn-glycero-3-phosphoglycerol (n-C18:0) + H+ + Octadecanoate (n-C18:0)  (periplasm)

293. Cardiolipin synthase (periplasmic, n-C18:1)
   2 Phosphatidylglycerol (dioctadec-11-enoyl, n-C18:1) <-> Cardiolipin (tetraoctadec-11-enoyl, n-C18:1) + Glycerol  (periplasm)

294. Cardiolipin hydrolase (periplasm, n-C18:1)
   Cardiolipin (tetraoctadec-11-enoyl, n-C18:1) + H2O -> H+ + 1,2-dioctadec-11-enoyl-sn-glycerol 3-phosphate + Phosphatidylglycerol (dioctadec-11-enoyl, n-C18:1)  (periplasm)

295. Phosphatidate phosphatase (periplasmic, n-C18:1)
   H2O + 1,2-dioctadec-11-enoyl-sn-glycerol 3-phosphate -> 1,2-Diacyl-sn-glycerol (dioctadec-11-enoyl, n-C18:1) + Phosphate  (periplasm)

296. Phospholipase A1 (phosphatidylglycerol, n-C18:1) (periplasm)
   H2O + Phosphatidylglycerol (dioctadec-11-enoyl, n-C18:1) -> 2-Acyl-sn-glycero-3-phosphoglycerol (n-C18:1) + H+ + Octadecenoate (n-C18:1)  (periplasm)

297. Phosphatidylglycerol phosphate phosphatase (periplasm, n-C14:1)
   H2O + Phosphatidylglycerophosphate (ditetradec-7-enoyl, n-C14:1) -> Phosphatidylglycerol (ditetradec-7-enoyl, n-C14:1) + Phosphate  (periplasm)
   Genes: Ir9_Rh_00275

298. Phospholipase A1 (phosphatidylglycerol, n-C14:1) (periplasm)
   H2O + Phosphatidylglycerol (ditetradec-7-enoyl, n-C14:1) -> 2-Acyl-sn-glycero-3-phosphoglycerol (n-C14:1) + H+ + Tetradecenoate (n-C14:1)  (periplasm)

299. Phospholipase A2 (phosphatidylglycerol, n-C14:1) (periplasm)
   H2O + Phosphatidylglycerol (ditetradec-7-enoyl, n-C14:1) -> 1-Acyl-sn-glycero-3-phosphoglycerol (n-C14:1) + H+ + Tetradecenoate (n-C14:1)  (periplasm)

300. Lysophospholipase L1 (2-acylglycerophosphoglycerol, n-C14:1) (periplasm)
   1-Acyl-sn-glycero-3-phosphoglycerol (n-C14:1) + H2O -> Glycerophosphoglycerol + H+ + Tetradecenoate (n-C14:1)  (periplasm)

301. Phosphatidylglycerol phosphate phosphatase (periplasm, n-C16:0), EC 3.1.3.27
   H2O + Phosphatidylglycerophosphate (dihexadecanoyl, n-C16:0) -> Phosphatidylglycerol (dihexadecanoyl, n-C16:0) + Phosphate  (periplasm)
   Genes: Ir9_Rh_00275

302. Phosphatidylglycerol phosphate phosphatase (periplasm, n-C16:1), EC 3.1.3.27
   H2O + Phosphatidylglycerophosphate (dihexadec-9-enoyl, n-C16:1) -> Phosphatidylglycerol (dihexadec-9-enoyl, n-C16:1) + Phosphate  (periplasm)
   Genes: Ir9_Rh_00275

303. Phospholipase A1 (phosphatidylglycerol, n-C16:1) (periplasm)
   H2O + Phosphatidylglycerol (dihexadec-9-enoyl, n-C16:1) -> 2-Acyl-sn-glycero-3-phosphoglycerol (n-C16:1) + H+ + Hexadecenoate (n-C16:1)  (periplasm)

304. Phospholipase A2 (phosphatidylglycerol, n-C16:1) (periplasm)
   H2O + Phosphatidylglycerol (dihexadec-9-enoyl, n-C16:1) -> 1-Acyl-sn-glycero-3-phosphoglycerol (n-C16:1) + H+ + Hexadecenoate (n-C16:1)  (periplasm)

305. Lysophospholipase L1 (2-acylglycerophosphoglycerol, n-C16:1) (periplasm)
   1-Acyl-sn-glycero-3-phosphoglycerol (n-C16:1) + H2O -> Glycerophosphoglycerol + H+ + Hexadecenoate (n-C16:1)  (periplasm)

306. Phosphatidylglycerol phosphate phosphatase (periplasm, n-C18:0), EC 3.1.3.27
   H2O + Phosphatidylglycerophosphate (dioctadecanoyl, n-C18:0) -> Phosphatidylglycerol (dioctadecanoyl, n-C18:0) + Phosphate  (periplasm)
   Genes: Ir9_Rh_00275

307. Phosphatidylglycerol phosphate phosphatase (periplasm, n-C18:1), EC 3.1.3.27
   H2O + Phosphatidylglycerophosphate (dioctadec-11-enoyl, n-C18:1) -> Phosphatidylglycerol (dioctadec-11-enoyl, n-C18:1) + Phosphate  (periplasm)
   Genes: Ir9_Rh_00275

308. Phospholipase A1 (phosphatidylethanolamine, n-C12:0) (periplasm)
   H2O + Phosphatidylethanolamine (didodecanoyl, n-C12:0) -> 2-Acyl-sn-glycero-3-phosphoethanolamine (n-C12:0) + Dodecanoate (n-C12:0) + H+  (periplasm)

309. Phospholipase A1 (phosphatidylethanolamine, n-C14:0) (periplasm)
   H2O + Phosphatidylethanolamine (ditetradecanoyl, n-C14:0) -> 2-Acyl-sn-glycero-3-phosphoethanolamine (n-C14:0) + H+ + Tetradecanoate (n-C14:0)  (periplasm)

310. Phospholipase A1 (phosphatidylethanolamine, n-C14:1) (periplasm)
   H2O + Phosphatidylethanolamine (ditetradec-7-enoyl, n-C14:1) -> 2-Acyl-sn-glycero-3-phosphoethanolamine (n-C14:1) + H+ + Tetradecenoate (n-C14:1)  (periplasm)

311. Phospholipase A1 (phosphatidylethanolamine, n-C16:0) (periplasm), EC 3.1.1.32
   H2O + Phosphatidylethanolamine (dihexadecanoyl, n-C16:0) -> 2-Acyl-sn-glycero-3-phosphoethanolamine (n-C16:0) + H+ + Hexadecanoate (n-C16:0)  (periplasm)

312. Phospholipase A1 (phosphatidylethanolamine, n-C16:1) (periplasm)
   H2O + Phosphatidylethanolamine (dihexadec-9enoyl, n-C16:1) -> 2-Acyl-sn-glycero-3-phosphoethanolamine (n-C16:1) + H+ + Hexadecenoate (n-C16:1)  (periplasm)

313. Phospholipase A1 (phosphatidylethanolamine, n-C18:0) (periplasm), EC 3.1.1.32
   H2O + Phosphatidylethanolamine (dioctadecanoyl, n-C18:0) -> 2-Acyl-sn-glycero-3-phosphoethanolamine (n-C18:0) + H+ + Octadecanoate (n-C18:0)  (periplasm)

314. Phospholipase A1 (phosphatidylethanolamine, n-C18:1) (periplasm)
   H2O + Phosphatidylethanolamine (dioctadec-11-enoyl, n-C18:1) -> 2-Acyl-sn-glycero-3-phosphoethanolamine (n-C18:1) + H+ + Octadecenoate (n-C18:1)  (periplasm)

315. Phospholipase A2 (phosphatidate, n-C12:0) (periplasm), EC 3.1.1.4
   H2O + 1,2-didodecanoyl-sn-glycerol 3-phosphate -> 1-dodecanoyl-sn-glycerol 3-phosphate + Dodecanoate (n-C12:0) + H+  (periplasm)

316. Lysophospholipase L1 (2-acylglycerophosphotidate, n-C12:0) (periplasm), EC 3.1.1.5
   1-dodecanoyl-sn-glycerol 3-phosphate + H2O -> Dodecanoate (n-C12:0) + Glycerol 3-phosphate + H+  (periplasm)

317. Phospholipase A2 (phosphatidate, n-C14:1) (periplasm), EC 3.1.1.4
   H2O + 1,2-ditetradec-7-enoyl-sn-glycerol 3-phosphate -> 1-tetradec-7-enoyl-sn-glycerol 3-phosphate + H+ + Tetradecenoate (n-C14:1)  (periplasm)

318. Lysophospholipase L1 (2-acylglycerophosphotidate, n-C14:1) (periplasm), EC 3.1.1.5
   1-tetradec-7-enoyl-sn-glycerol 3-phosphate + H2O -> Glycerol 3-phosphate + H+ + Tetradecenoate (n-C14:1)  (periplasm)

319. Phospholipase A2 (phosphatidate, n-C16:1) (periplasm)
   H2O + 1,2-dihexadec-9-enoyl-sn-glycerol 3-phosphate -> 1-hexadec-9-enoyl-sn-glycerol 3-phosphate + H+ + Hexadecenoate (n-C16:1)  (periplasm)

320. Lysophospholipase L1 (2-acylglycerophosphotidate, n-C16:1) (periplasm)
   1-hexadec-9-enoyl-sn-glycerol 3-phosphate + H2O -> Glycerol 3-phosphate + H+ + Hexadecenoate (n-C16:1)  (periplasm)

321. Inorganic diphosphatase, EC 3.6.1.1
   H2O + Diphosphate -> H+ + 2 Phosphate  (cytosol)
   Genes: Ir9_Rh_00975 or Ir9_Rh_01583

322. Propionate kinase, EC 2.7.2.15
   ADP + Propanoyl phosphate <-> ATP + Propionate (n-C3:0)  (cytosol)
   Genes: Ir9_Rh_00710

323. Protoporphyrinogen oxidase (aerobic), EC 1.3.3.4
   1.5 O2 + Protoporphyrinogen IX -> 3 H2O + Protoporphyrin  (cytosol)
   Genes: Ir9_Rh_00457 or Ir9_Rh_00514

324. Quinol monooxygenase (Ubiquinol-8)
   2 O2 + Ubiquinol-8 -> 2 H+ + 2 Superoxide anion + Ubiquinone-8  (cytosol)

325. Superoxide dismutase, EC 1.15.1.1
   2 H+ + 2 Superoxide anion -> Hydrogen peroxide + O2  (cytosol)
   Genes: Ir9_Rh_01313

326. Quinate dehydrogenase  NADP
   NADP+ + Quinate <-> 3-Dehydroquinate + H+ + NADPH  (cytosol)

327. RNTR2_2
   Reduced FMN + GTP -> DGTP + FMN C17H19N4O9P + H2O  (cytosol)

328. Salmochelin S4 Fe III reduction Fe III unloading
   FADH2 + 2 Salmochelin-S4-Fe-III -> FAD + 2 Fe2+ + 4 H+ + 2 Salmochelin-S4  (cytosol)

329. SAOR
   Diacetyl + NADH + H+ -> S-acetoin + NAD+  (cytosol)
   Genes: Ir9_Rh_00299

330. Shikimate kinase
   ATP + Shikimate -> ADP + Shikimate 5-phosphate + H+  (cytosol)

331. Succinate dehyrdogenase
   FADH2 + Ubiquinone-8 -> FAD + Ubiquinol-8  (cytosol)
   Genes: Ir9_Rh_00726

332. Hydrogen peroxide reductase (thioredoxin), EC 1.11.1.15, 1.11.1.16
   Hydrogen peroxide + Reduced thioredoxin -> 2 H2O + Oxidized thioredoxin  (cytosol)
   Genes: Ir9_Rh_00218 or Ir9_Rh_00518 or Ir9_Rh_01051 or (Ir9_Rh_00218 and Ir9_Rh_00518) or (Ir9_Rh_00518 and Ir9_Rh_01051)

333. Thiamin phosphatase, EC 3.1.3.2
   H2O + Thiamin monophosphate -> Phosphate + Thiamin  (cytosol)
   Genes: Ir9_Rh_01569

334. Thiamine diphosphokinase, EC 2.7.6.2
   ATP + Thiamin -> AMP + H+ + Thiamine diphosphate  (cytosol)

335. L-allo-Threonine Aldolase
   L-Allo-threonine -> Acetaldehyde + Glycine  (cytosol)
   Genes: Ir9_Rh_00267

336. UDP-N-acetylmuramoyl-L-alanyl-D-glutamyl-meso-2,6-diaminopimelate synthetase, EC 6.3.2.13
   Meso-2,6-Diaminoheptanedioate + ATP + UDP-N-acetylmuramoyl-L-alanyl-D-glutamate -> ADP + H+ + Phosphate + UDP-N-acetylmuramoyl-L-alanyl-D-gamma-glutamyl-meso-2,6-diaminopimelate  (cytosol)
   Genes: Ir9_Rh_01606

337. UAGHD
   H+ + NADH + UDP-N-acetyl-3-O-(1-carboxyvinyl)-D-glucosamine -> NAD+ + UDP-N-acetylmuramate  (cytosol)
   Genes: Ir9_Rh_00916

338. ATP maintenance requirement, EC 3.6.1.15, 3.6.1.3, 3.6.1.5
   ATP + H2O -> ADP + H+ + Phosphate  (cytosol)

339. Fructose-bisphosphatase, EC 3.1.3.11
   D-Fructose 1,6-bisphosphate + H2O -> D-Fructose 6-phosphate + Phosphate  (cytosol)
   Genes: Ir9_Rh_00904

340. ID6P
   D-Fructose 6-phosphate + ITP -> D-Fructose 1,6-bisphosphate + H+ + IDP  (cytosol)